MNXR95943: ATPL arginine N phosphotransferase

Reaction: H(+) (MNXM1) + N(omega)-phospho-L-arginine (MNXM3663) + ADP (MNXM40333) = ATP (MNXM3) + L-arginine (MNXM739527)
Mass and charge balanced.
EC numbers: 2.7.3.3 (arginine kinase)

The same reaction in each source database:
- BiGG ARGKr (ATPL arginine N phosphotransferase): ADP C10H12N5O10P2 + H+ + L Arginine phosphate C6H14N4O5P = L-Arginine + ATP C10H12N5O13P3
- KEGG R00554 (ATP:L-arginine Nomega-phosphotransferase): ATP + L-Arginine <=> ADP + L-Arginine phosphate
- MetaCyc ARGININE-KINASE-RXN: L-arginine + ATP <=> H+ + Nomega-phospho-L-arginine + ADP
- Rhea 22940: L-arginine + ATP = N(omega)-phospho-L-arginine + ADP + H(+)
- SABIO-RK 966: ATP + L-Arginine = ADP + L-Arginine phosphate
- ModelSEED rxn00396 (ATP:L-arginine Nomega-phosphotransferase; ATP:L-arginine N-phosphotransferase; ATP:L-arginine N-phosphotransferasel ATP:L-arginine omega-N-phosphotransferase; R00554; adenosine 5'-triphosphate-arginine phosphotransferase; adenosine 5'-triphosphate: L-arginine phosphotransferase; arginine kinase; arginine phosphokinase): ATP + L-Arginine = ADP + H+ + Phosphoarginine
